# Procollagen galactosyltransferase 1 (gene GLT25D1, UniProt Q8NBJ5, HMDBP11757, locus 19p13.11); also called Glycosyltransferase 25 family member 1, Hydroxylysine galactosyltransferase 1

Organism: Homo sapiens
EC: 2.4.1.50
Specific function: Has a beta-galactosyltransferase activity; transfers beta-galactose to hydroxylysine residues of collagen.
Domains: Glyco_transf_25 (PF01755)

## Reactions
Uridine diphosphategalactose + 5-hydroxy-L-lysine-[procollagen] = Uridine 5'-diphosphate + 5-(D-galactosyloxy)-L-lysine-[procollagen] (experimental data)
Uridine diphosphategalactose + Procollagen 5-hydroxy-L-lysine = Uridine 5'-diphosphate + 5-(D-Galactosyloxy)-L-lysine-procollagen (experimental data; R03380)

## Pathways
Lysine degradation (map00310); Other types of O-glycan biosynthesis (map00514)

## Associated metabolites
Uridine diphosphategalactose; Uridine 5'-diphosphate; beta-D-galactosyl

## Gene Ontology
Biological process: lipopolysaccharide biosynthetic process; extracellular matrix organization
Cellular component: endoplasmic reticulum lumen
Molecular function: procollagen galactosyltransferase activity